A glycan

[Properties]
  Mass: 404.3 (Cer)
  Composition: (Gal)2 (S)1 (Cer)1

[Reactions]
  Galabiosylceramide + 3'-Phosphoadenylyl sulfate <=> this glycan + Adenosine 3',5'-bisphosphate (R06122, EC 2.8.2.11)

[Classification]
  Lipids > SP  Sphingolipids > SP06 Acidic glycosphingolipids > SP0602 Sulfoglycosphingolipids (sulfatides)

This glycan is Digalactosylceramide sulfate.
KEGG glycan G10524
Also called: (Gal)2 (S)1 (Cer)1

[Comment]
  Same as: C06127

[Cross-references]
  GlyTouCan: G65434PC
  JCGGDB: JCGG-STR015379
